Anapc1 (MGI:MGI:103097)
GO-CAM causal activity model. Organism: Mus musculus.

Annotated activities:
- Anapc1 has protein binding; input Ppargc1a [PMID 14744933]
Other statements:
- Anapc1 (located in nucleus) [PMID 14744933]